Automatic matches of the figure's words to Homo sapiens gene names (unchecked): TFPI, TKT, CTNNBIP1, PTK2B

Caption: Reconstruction of AraR regulons in Clostridium species. (A) Metabolic context of the reconstructed clostridial AraR regulons. Matching colors are used to mark components of three distinct pathways related to arabinose metabolism. The AraR regulon members predicted in this work are in red boxes. (B) Maximum likelihood phylogenetic tree and inferred DNA recognition motifs of the AraR regulator. The AraR regulon was reconstructed in this work for the nine Clostridium genomes marked in red. The known AraR-binding motif in B. subtilis is also shown. (C) Genomic organization of the araR-containing loci and AraR-regulated genes in Clostridium genomes. Genes (shown by arrows) from the same metabolic pathway are marked in matching colors. The araR genes and candidate AraR-binding sites are shown by red arrows and circles, respectively. The predicted araK gene is marked by asterisks.
Paper: Ribulokinase and Transcriptional Regulation of Arabinose Metabolism in Clostridium acetobutylicum. Lei Zhang, et al. J Bacteriol. 2012 Mar;194(5):1055-1064. PMC3294803, F1
Pathway figure: Reconstruction of AraR regulons in Clostridium species
